Kinetic measurements of one enzymatic reaction
Homo sapiens: enzyme, SLC7A5 (Q01650), SLC3A2 (P08195). Source: Human L-type amino acid transporter 1 (LAT1): characterization of function and expression in tumor cell lines (PMID 11557028).
  - forward direction; tissue teratocarcinoma cell; rate law Michaelis-Menten; recombinant; pH 7.4; Km(D-Leucine) 7.48e-05 M, concentration(D-Leucine) 1e-06 to 0.0003 M

Reaction: D-Leucine <-> D-Leucine (SABIO-RK)